A drug

Properties
  Formula: C18H22F2N4O
  Exact mass: 348.1762
  Mol weight: 348.39

Efficacy
  Antidepressant, Antiepileptic, Potassium channel activator

Targets
  KCNQ2
  KCNQ3

Pathways of the targets
  Cholinergic synapse (hsa04725)

This drug is Opakalim (USAN).
KEGG drug D13061

Classification
  Target-based classification of drugs > Ion channels > Voltage-gated ion channels > Potassium channels > KCNQ2
  Target-based classification of drugs > Ion channels > Voltage-gated ion channels > Potassium channels > KCNQ3

Comment
  Treatment of focal epilepsy, idiopathic generalized epilepsy, major depressive disorder, and bipolar disorder

Cross-references
  CAS: 2376397-93-0
  PubChem: 505917334
